# 7beta-hydroxysteroid dehydrogenase (UniProt A4ECA9, HMDBP12674); also called 7beta-HSDH, NADP-dependent 7beta-hydroxysteroid dehydrogenase

Organism: Collinsella aerofaciens ATCC 25986
EC: 1.1.1.201
Specific function: 7beta-hydroxysteroid dehydrogenase that catalyzes the reduction of the 7-oxo group of 7-oxo-lithocholate (7-oxo-LCA), to yield ursodeoxycholate (UDCA) (PubMed:21181147, PubMed:6954878, PubMed:27006087). As C.aerofaciens is an intestinal bacterium, this enzyme probably contributes to the formation of UDCA in the human colon. UDCA is regarded as a chemopreventive beneficial secondary bile acid due to its low hydrophobicity; it protects hepatocytes and bile duct epithelial cells against necrosis and apoptosis induced by more hydrophobic secondary bile acids like deoxycholate (DCA) (Probable). This enzyme is also able to catalyze the reverse reaction, i.e. the oxidation of the 7beta-hydroxy group of UDCA to 7-oxo-LCA (PubMed:21181147, PubMed:6954878). To a lesser extent, is also active on the taurine- and glycine-conjugates of ursodeoxycholate. It is specific for NADPH/NADP(+) as the electron acceptor/donor since it is not active with NADH/NAD(+) (PubMed:6954878). In the presence of NADPH, 7beta-HSDH can also reduce dehydrocholate (PubMed:21181147). And is also able to oxidize ursocholate (PubMed:27006087).
Domains: adh_short (PF00106)

## Associated metabolites
Bile acid

## Gene Ontology
Biological process: bile acid catabolic process; lipid catabolic process
Molecular function: nucleotide binding; 7-beta-hydroxysteroid dehydrogenase (NADP+) activity

## References
PMID 6954878, PMID 21181147, PMID 27006087, PMID 28471355